Schematic showing the mechanisms underlying the activity of hyperoside against PRRSV replication
Hyperoside inhibits PRRSV proliferation via the TLR4/NF-κB and p62-Nrf2-Keap1 signaling pathways, mediating inflammation and autophagy. Tongtong Wang, et al. Microbiol Spectr. 2025 Aug;13(8). PMC12323607, F10

Schematic showing the mechanisms underlying the activity of hyperoside against PRRSV replication. This figure illustrates the molecular mechanisms by which hyperoside modulates the cellular response to PRRSV infection. The diagram shows three major pathways affected by hyperoside: (1) TLR4-NF-κB pathway inhibition, where PRRSV activates TLR4 receptors, leading to NF-κB complex (p65/c-Rel) activation and translocation to the nucleus, which typically upregulates inflammatory cytokines (IL-1β, IL-8, IL-6, TNFα), but hyperoside inhibits this pathway (shown by red inhibitory lines); (2) Nrf2-Keap1 pathway modulation, where hyperoside upregulates p62 protein expression, which competes with Nrf2 for binding to Keap1, allowing Nrf2 to be released and upregulated, and free Nrf2 can translocate to the nucleus to promote p62 transcription and expression; and (3) autophagy pathway regulation, where PRRSV normally promotes autophagy through LC3I/LC3II, but hyperoside inhibits this viral modulation (shown by red inhibition line to the right), promotes the p62-Keap1 interaction, leading to eventual degradation of Keap1

Automatic matches of the figure's words to Homo sapiens gene names (unchecked): TLR4, RELA, REL, KEAP1, CXCL8, IL6, TNF, IL1A, IL1B, SYT1, GORASP1, WNK1, GABPA, NFE2L2, GTF2H1, SQSTM1, KHDRBS1, NUP62, DCTN4
